MNXR182589: lactate oxidation

Reaction: ubiquinol-7 + pyruvate = ubiquinone-7 + (S)-lactate
Mass and charge balanced.

The same reaction in each source database:
- ModelSEED rxn38892 (lactate oxidation; L-LACTDEHYDROGFMN-RXN.c.chlamyexp.CPD-9717_CPD-9955): L-Lactate + coenzyme-Q7 = Pyruvate + ubiquinol(7)
